Caption: Model for the Control of -Regulated Growth by .1. Upon activation of signaling, BES1 accumulates in its nonphosphorylated form and induces the expression of multiple genes encoding enzymes of the biosynthetic pathway by binding to a non-E-box motif. 2. As a consequence, production is increased, which promotes DELLA degradation and releases their repressive action on BES1 in the transcription of targets further downstream in signaling. Also in this stage, signaling is required to maintain BES1 in its nonphosphorylated, active form. 3. This results in the promotion of growth and development and is of relevance throughout the plant life cycle.
Paper: Brassinosteroids Are Master Regulators of Gibberellin Biosynthesis in Arabidopsis. Simon J. Unterholzner, et al. Plant Cell. 2015 Aug;27(8):2261-2272. PMC4568508, F8
Pathway figure: The Control of -Regulated Growth by .1
